# ExuR regulon

Organism: Lactobacillus brevis ATCC 367
Source: RegPrecise 3
Regulator type: Transcription factor
Regulation mode: repressor
Size: 3 genes in 1 operons
Method: comparative genomics reconstruction; positions are relative to the first gene's start codon

Regulated operons:
Operon uxaT-uxaE-uxaC
  Site: ATGTTAACGTGTGCAG at -215 (score 5.3)
  uxaT (LVIS_0148): Predicted hexuronate transporter
  uxaE (LVIS_0149): Tagaturonate epimerase
  uxaC (LVIS_0150): Uronate isomerase (EC 5.3.1.12)

Biological process: Glucuronate utilization; Galacturonate utilization
Effector: Galacturonate; Glucuronate
Regulator family: LacI
Regulator locus tag: LVIS_0147
Regulog: ExuR - Lactobacillaceae
